thiamine salvage I

2 reactions in ModelSEED biochemistry, ordered through shared intermediates.

1. ATP:thiamin-phosphate phosphotransferase (rxn00438): ATP + H+ + Thiamine phosphate => ADP + TPP. EC 2.7.4.16; dG'0 -2.1 +/- 1.8 kcal/mol (dGPredictor)
2. ATP:thiamine phosphotransferase (rxn01538): ADP + H+ + Thiamine phosphate => ATP + Thiamin. EC 2.7.1.89

Classes: Thiamine Salvage; Thiamine Biosynthesis; Vitamin Biosynthesis; Cofactor, Prosthetic Group, Electron Carrier, and Vitamin Biosynthesis